UMP biosynthesis via de novo pathway in Pasteurella multocida (strain Pm70)

Class: Pyrimidine metabolism

Sub-pathway: (S)-dihydroorotate from bicarbonate
Step 1 of 3: Carbamoyl phosphate synthase small chain, gene carA (PM1502), UniProt Q9CKV3, EC 6.3.5.5
  hydrogencarbonate + L-glutamine + 2 ATP + H2O = carbamoyl phosphate + L-glutamate + 2 ADP + phosphate + 2 H(+) [RHEA:18633]
  L-glutamine + H2O = L-glutamate + NH4(+) [RHEA:15889]
  Function: Small subunit of the glutamine-dependent carbamoyl phosphate synthetase (CPSase). CPSase catalyzes the formation of carbamoyl phosphate from the ammonia moiety of glutamine, carbonate, and phosphate donated by ATP, constituting the first step of 2 biosynthetic pathways, one leading to arginine and/or urea and the other to pyrimidine nucleotides. The small subunit (glutamine amidotransferase) binds and cleaves glutamine to supply the large subunit with the substrate ammonia.
  Evidence for the pathway: by sequence model
Step 1 of 3: Carbamoyl phosphate synthase large chain, gene carB (PM1505), UniProt Q9CKV0, EC 6.3.4.16, 6.3.5.5
  hydrogencarbonate + L-glutamine + 2 ATP + H2O = carbamoyl phosphate + L-glutamate + 2 ADP + phosphate + 2 H(+) [RHEA:18633]
  hydrogencarbonate + NH4(+) + 2 ATP = carbamoyl phosphate + 2 ADP + phosphate + 2 H(+) [RHEA:18029]
  Cofactors: Mg(2+), Mn(2+)
  Evidence for the pathway: by sequence model

Sub-pathway: orotate from (S)-dihydroorotate (quinone route)
Step 1 of 1: Dihydroorotate dehydrogenase (quinone), gene pyrD (PM0617), UniProt P57858, EC 1.3.5.2
  (S)-dihydroorotate + a quinone = orotate + a quinol [RHEA:30187]
  Cofactors: FMN
  Location: Cell membrane; Peripheral membrane protein
  Function: Catalyzes the conversion of dihydroorotate to orotate with quinone as electron acceptor.

Sub-pathway: UMP from orotate
Step 1 of 2: Orotate phosphoribosyltransferase, gene pyrE (PM1877), UniProt Q9CJW4, EC 2.4.2.10
  orotidine 5'-phosphate + diphosphate = orotate + 5-phospho-alpha-D-ribose 1-diphosphate [RHEA:10380]
  Cofactors: Mg(2+)
  Evidence for the pathway: by sequence model
Step 2 of 2: Orotidine 5'-phosphate decarboxylase, gene pyrF (PM0797), UniProt Q9CMM1, EC 4.1.1.23
  orotidine 5'-phosphate + H(+) = UMP + CO2 [RHEA:11596]
  Evidence for the pathway: by sequence model
